Reaction: H2O + p-Nitrophenyl-beta-D-glucuronide <-> p-Nitrophenol + beta-D-Glucopyranuronic acid (SABIO-RK)
MetaNetX Reaction: MNXR134064

Rattus norvegicus: beta-glucuronidase (EC 3.2.1.31), Gusb (P06760). Source: Effects of several alcohols on glycosidase activities in rat liver and brain (PMID 1499277).
  p-Nitrophenyl-beta-D-glucuronide + H2O => p-Nitrophenol + beta-D-Glucopyranuronic acid; tissue liver; rate law Michaelis-Menten; pH 4.5, 37 °C; Vmax 1.828e-07 ± 8.167e-09 katal g^-1, Km(p-Nitrophenyl-beta-D-glucuronide) 0.00551 ± 0.00027 M, concentration(p-Nitrophenyl-beta-D-glucuronide) 0.0003 to 0.00906 M
  p-Nitrophenyl-beta-D-glucuronide + H2O => p-Nitrophenol + beta-D-Glucopyranuronic acid; tissue liver; rate law Michaelis-Menten; pH 4.5, 37 °C; Km(p-Nitrophenyl-beta-D-glucuronide) 0.005 ± 0.00041 M, Vmax 2.002e-07 ± 2.483e-08 katal g^-1, concentration(p-Nitrophenyl-beta-D-glucuronide) 0.0003 to 0.00906 M
  p-Nitrophenyl-beta-D-glucuronide + H2O => beta-D-Glucopyranuronic acid + p-Nitrophenol; tissue liver; rate law Michaelis-Menten; pH 4.5, 37 °C; Vmax 1.753e-07 ± 4.933e-08 katal g^-1, concentration(p-Nitrophenyl-beta-D-glucuronide) 0.0003 to 0.00906 M, Km(p-Nitrophenyl-beta-D-glucuronide) 0.00548 ± 0.00053 M
  p-Nitrophenyl-beta-D-glucuronide + H2O => p-Nitrophenol + beta-D-Glucopyranuronic acid; tissue liver; rate law Michaelis-Menten; pH 4.5, 37 °C; concentration(p-Nitrophenyl-beta-D-glucuronide) 0.0003 to 0.00906 M, Km(p-Nitrophenyl-beta-D-glucuronide) 0.00531 ± 0.0008 M, Vmax 1.808e-07 ± 6.6e-08 katal g^-1
  H2O + p-Nitrophenyl-beta-D-glucuronide => p-Nitrophenol + beta-D-Glucopyranuronic acid; tissue liver; rate law Michaelis-Menten; pH 4.5, 37 °C; Vmax 1.755e-07 ± 2.067e-08 katal g^-1, Km(p-Nitrophenyl-beta-D-glucuronide) 0.00502 ± 0.0004 M, concentration(p-Nitrophenyl-beta-D-glucuronide) 0.0003 to 0.00906 M